Reaction: NADP+ + Ergosterol <-> H+ + NADPH + Ergosta-5,7,22,24(28)-tetraen-3beta-ol (SABIO-RK)